(6E)-8-(4-hydroxy-6-methoxy-7-methyl-3-oxo-1,3-dihydro-2-benzofuran-5-yl)-3-oxo-2,6-dimethyloct-6-enoyl-CoA (cpd39368) in ModelSEED biochemistry

formula C41H54N7O22P3S, charge -4; SMILES COc1c(C)c2c(c(O)c1C/C=C(\C)CCC(=O)C(C)C(=O)SCCNC(=O)CCNC(=O)[C@H](O)C(C)(C)COP(=O)([O-])OP(=O)([O-])OC[C@H]1O[C@@H](n3cnc4c(N)ncnc43)[C@H](O)[C@@H]1OP(=O)([O-])[O-])C(=O)OC2; InChIKey WUXXARPEBCEAPX-YJWBSMDXSA-J

Synonyms: 3-oxo-MFDHMP-5C-CoA(4-); 4-[(6E)-3-oxo-2,6-dimethyloctenoyl-CoA]-5-O-methyl-3-hydroxy-6-methyl-phthalide(4-)

ChEBI 167867

Formed in:
- NAD + (6E)-8-(4-hydroxy-6-methoxy-7-methyl-3-oxo-1,3-dihydro-2-benzofuran-5-yl)-(3R)-hydroxy-2,6-dimethyloct-6-enoyl-CoA <=> NADH + H+ + (6E)-8-(4-hydroxy-6-methoxy-7-methyl-3-oxo-1,3-dihydro-2-benzofuran-5-yl)-3-oxo-2,6-dimethyloct-6-enoyl-CoA (rxn56269)
- Propionyl-CoA + mycophenolyl-CoA <=> CoA + (6E)-8-(4-hydroxy-6-methoxy-7-methyl-3-oxo-1,3-dihydro-2-benzofuran-5-yl)-3-oxo-2,6-dimethyloct-6-enoyl-CoA (rxn56270)